NADH:monodehydroascorbate oxidoreductase
KEGG reaction R00095

[Equation]
NAD+ + 2 Ascorbate <=> NADH + 2 Monodehydroascorbate + H+

[Compounds]
NAD+ (C00003, C21H28N7O14P2)
NADH (C00004, C21H29N7O14P2)
Ascorbate (C00072, C6H8O6)
H+ (C00080, H)
Monodehydroascorbate (C01041, C6H7O6)

[Substrate-product pairs]
NAD+ / NADH (RC00001)

[Pathways]
Ascorbate and aldarate metabolism (map00053)
Metabolic pathways (map01100)

[Enzymes]
monodehydroascorbate reductase (NADH) (EC 1.6.5.4)

[Orthologs]
monodehydroascorbate reductase (NADH) (K08232): Arabidopsis MDAR6, MDHAR, MDAR4, MDAR1, ATMDAR2

[Cross-references]
RHEA: 14584
